MNXR96109: Oleate desaturase (2'-18:4(5Z,9Z,12Z,15Z)/18:2(9Z,12Z)/16:0)

Reaction: 2 NADH (MNXM10) + 2'-O-all-cis-5,9,12,15-octadecatetraenoyl-sulfoquinovosyldiacylglycerol (2'-18:4(5,9,12,15)/18:1(9Z)/16:0) (MNXM146488) + O2 (MNXM735438) = 2'-O-all-cis-5,9,12,15-octadecatetraenoyl-sulfoquinovosyldiacylglycerol (2'-18:4(5,9,12,15)/18:2(9Z,12Z)/16:0) (MNXM146489) + 2 NAD(+) (MNXM8) + 2 H2O (WATER)
Not balanced or not checked.

The same reaction in each source database:
- BiGG ASQDCADS1829Z12Z160 (Oleate desaturase (2'-18:4(5Z,9Z,12Z,15Z)/18:2(9Z,12Z)/16:0)): 2 H2O H2O + 2 Nicotinamide adenine dinucleotide + 2'-O-all-cis-5,9,12,15-octadecatetraenoyl-sulfoquinovosyldiacylglycerol (2'-18:4(5,9,12,15)/18:2(9Z,12Z)/16:0) = 2 Nicotinamide adenine dinucleotide - reduced + O2 O2 + 2'-O-all-cis-5,9,12,15-octadecatetraenoyl-sulfoquinovosyldiacylglycerol (2'-18:4(5,9,12,15)/18:1(9Z)/16:0)
- ModelSEED rxn34865 (oleate desaturase (2'-18:4(5Z,9Z,12Z,15Z)/18:2(9Z,12Z)/16:0); R_ASQDCADS1829Z12Z160): 2 NADH + O2 + 2 H+ + 2'-O-all-cis-5,9,12,15-octadecatetraenoyl-sulfoquinovosyldiacylglycerol (2'-18:4(5,9,12,15)/18:1(9Z)/16:0) = 2 H2O + 2 NAD + 2'-O-all-cis-5,9,12,15-octadecatetraenoyl-sulfoquinovosyldiacylglycerol (2'-18:4(5,9,12,15)/18:2(9Z,12Z)/16:0)
